Tumor necrosis factor receptor superfamily member 1B (TNFRSF1B, UniProt P20333)

Organism: Homo sapiens

Function
Receptor with high affinity for TNFSF2/TNF-alpha and approximately 5-fold lower affinity for homotrimeric TNFSF1/lymphotoxin-alpha. The TRAF1/TRAF2 complex recruits the apoptotic suppressors BIRC2 and BIRC3 to TNFRSF1B/TNFR2. This receptor mediates most of the metabolic effects of TNF-alpha. Isoform 2 blocks TNF-alpha-induced apoptosis, which suggests that it regulates TNF-alpha function by antagonizing its biological activity.

Regulation
Tumor necrosis factor activates (+) [Tumor necrosis factor receptor superfamily, member 1A:Tumor necrosis factor receptor superfamily member 1B:FAS-associated death domain protein:Tumor necrosis factor receptor type 1-associated DEATH domain protein:Receptor-interacting serine/threonine-protein kinase 1:TNF receptor-associated factor 6]